MNXR123068: RXN-9906.c

Reaction: (1R,2S)-5-chloro-3-methylcyclohexa-3,5-diene-1,2-diol (MNXM10290) + NAD(+) (MNXM8) = NADH (MNXM10) + H(+) (MNXM1) + O2 (MNXM735438) + 3-chlorotoluene (MNXM9995)
Mass and charge balanced.
Compounds:
- (1R,2S)-5-chloro-3-methylcyclohexa-3,5-diene-1,2-diol (MNXM10290; metacycM:CPD-10655), C7H9ClO2, charge 0, SMILES CC1=CC(Cl)=C[C@@H](O)[C@H]1O
- NAD(+) (MNXM8; chebi:57540), C21H26N7O14P2, charge -1, SMILES NC(=O)C1=CC=C[N+]([C@@H]2O[C@H](COP(=O)([O-])OP(=O)([O-])OC[C@H]3O[C@@H](N4C=NC5=C4N=CN=C5N)[C@H](O)[C@@H]3O)[C@@H](O)[C@H]2O)=C1
- NADH (MNXM10; chebi:57945), C21H27N7O14P2, charge -2, SMILES NC(=O)C1=CN([C@@H]2O[C@H](COP(=O)([O-])OP(=O)([O-])OC[C@H]3O[C@@H](N4C=NC5=C4N=CN=C5N)[C@H](O)[C@@H]3O)[C@@H](O)[C@H]2O)C=CC1
- H(+) (MNXM1; mnx:PROTON), H, charge 1, SMILES [H+]
- O2 (MNXM735438; chebi:15379), O2, charge 0, SMILES O=O
- 3-chlorotoluene (MNXM9995; metacycM:CPD-10654), C7H7Cl, charge 0, SMILES CC1=CC=CC(Cl)=C1
EC numbers: 1.14.12.26 (chlorobenzene dioxygenase)

The same reaction in each source database:
- MetaCyc RXN-9906: 3-chlorotoluene + dioxygen + NADH + H+ => (1R,2S)-5-chloro-3-methylcyclohexa-3,5-diene-1,2-diol + NAD+
- ModelSEED rxn25925 (RXN-9906.c): NADH + O2 + H+ + 1-chloro-3-methylbenzene = NAD + 5-chloro-3-methyl benzene dihydrodiol
